# Sodium fluoride F 18 (USP)
KEGG drug D05860
Also called: Fluorine F-18 (TN)

[Properties]
* Formula: Na. F
* Exact mass: 40.9907
* Mol weight: 41.99

[Efficacy]
* Diagnostic aid, Radioactive agent

[Products]
* SODIUM FLUORIDE (BAMF Health), SODIUM FLUORIDE (Cardinal Health 414), SODIUM FLUORIDE (Kreitchman PET Center), SODIUM FLUORIDE (Precision Nuclear LLC), SODIUM FLUORIDE (SOFIE Co. dba SOFIE), SODIUM FLUORIDE (THE FEINSTEIN INSTITUTES FOR MEDICAL RESEARCH), SODIUM FLUORIDE F 18 (Biomedical Research Foundation of Northwest Louisiana), SODIUM FLUORIDE F 18 (Mayo Clinic), SODIUM FLUORIDE F 18 (PETNET Solutions), SODIUM FLUORIDE F 18 (SOFIE), SODIUM FLUORIDE F 18 (The University of Utah DBA Cyclotron Radiochemistry Lab Huntsman Cancer Institute)

[Classification]
* Anatomical Therapeutic Chemical (ATC) classification > V VARIOUS > V09 DIAGNOSTIC RADIOPHARMACEUTICALS > V09I TUMOUR DETECTION > V09IX Other diagnostic radiopharmaceuticals for tumour detection > V09IX06 Sodium fluoride (18F)

[Comment]
* ATC code: V09IX06
* Product: D05860<US>

[Cross-references]
* CAS: 22554-99-0
* PubChem: 47207521
